Reaction: Neopinone <-> Thebaine (SABIO-RK)
Pathways: Biosynthesis of secondary metabolites; Isoquinoline alkaloid biosynthesis; Metabolic pathways
KEGG Reaction: R05126